# A3galt2, alpha 1,3-galactosyltransferase 2 (Rattus norvegicus)

Lipid-related gene in the LIPID MAPS Proteome Database (LMP012950). Gene ID 171553. UniProt A0A4Z3.

Alternate names: alpha-1,3-galactosyltransferase 2; iGb3S; iGb3 synthase; isoglobotriaosylceramide synthase;
Map Location: 5q36
EC Number: 2.4.1.87
Summary: UDP-galactose: beta-d-galactosyl-1,4-glucosylceramide alpha-1, 3-galactosyltransferase; involved in the synthesis of the isoglobo-series of glycosphingolipids [RGD, Feb 2006]
Catalytic Activity: UDP-alpha-D-galactose + beta-D-galactosyl- (1->4)-beta-N-acetyl-D-glucosaminyl-R = UDP + alpha-D-galactosyl- (1->3)-beta-D-galactosyl-(1->4)-beta-N-acetylglucosaminyl-R.
Cofactor: Name=Mn(2+); Xref=ChEBI:CHEBI:29035; Evidence= ;
Function: Synthesizes the galactose-alpha(1,3)-galactose group on the glycosphingolipid isoglobotrihexosylceramide or isogloboside 3 (iGb3) by catalyzing the transfer of galactose from UDP-Galactose to its acceptor molecule Gal-beta-1,4-Glc-ceramide. Can also catalyze the addition of galactose to iGb3 itself to form polygalactose structures. Synthesis of iGb3 is the initial step in the formation of the isoglobo-series glycolipid pathway and is the precursor to isogloboside 4 (iGb4) and isoForssman glycolipids. Can glycosylate only lipids and not proteins and is solely responsible for initiating the synthesis of isoglobo-series glycosphingolipids. {ECO:0000269 PubMed:10854427, ECO:0000269 PubMed:12626403, ECO:0000269 PubMed:17206613}.
Similarity: Belongs to the glycosyltransferase 6 family
Subcellular Location: Golgi apparatus, Golgi stack membrane ; Single-pass type II membrane protein {ECO:0000269 PubMed:17206613, ECO:0000269 PubMed:18630988}. Note=Also found in numerous large vesicles throughout the cytoplasm of the soma.
Tissue Specificity: Dorsal root ganglia neurons (at protein level). High levels in spleen, thymus and skeletal muscle, intermediate levels in lung, uterus, pituitary and heart, low levels in brain, and undetected in adrenal gland and liver. {ECO:0000269 PubMed:10854427, ECO:0000269 PubMed:12626403, ECO:0000269 PubMed:17206613}.
GO function: N-acetyllactosaminide 3-alpha-galactosyltransferase activity (IEA); alpha-1,3-galactosyltransferase activity (IEA); metal ion binding (IEA); transferase activity, transferring glycosyl groups (IDA)
GO process: glycosphingolipid biosynthetic process (IDA); lipid glycosylation (IDA)
GO component: Golgi apparatus (IDA); integral component of membrane (IEA); vesicle (IDA)
Domains: Glycosyl transferase, family 6; Nucleotide-diphospho-sugar transferases